INTS4P2 (Homo sapiens): relations recorded in Comparative Toxicogenomics Database

INTS4P2 is affected by valproic acid [PMID 29154799].